Possible Homo sapiens genes, matched automatically to the figure's text: WNT3A, GPC5, APC, TWIST1, CDH1, MMP2
Possible Mus musculus genes, matched automatically to the figure's text: Wnt3a, Gpc5, Apc, da, dm, Twist1, Cdh1, Mmp2

Caption: The diagrammatic process of regulating the Wnt/β-catenin signaling pathway and downstream effector proteins. In lung adenocarcinoma cells, GPC5 inhibits Epithelial-Mesenchymal Transition (EMT) by competitively binding to Wnt3a.
Paper: Glypican-5 suppresses Epithelial-Mesenchymal Transition of the lung adenocarcinoma by competitively binding to Wnt3a. Siwei Wang, et al. Oncotarget. 2016 Nov 29;7(48):79736-79746. PMC5346747, F7
Pathway figure: Glypican-5 suppresses Epithelial-Mesenchymal Transition of the lung adenocarcinoma by competitively binding to Wnt3a
